ITGAV+ITGB1
Organism: Homo sapiens

Receptors in cell-cell communication lists:
1. ADGRE2 (Adhesion G protein-coupled receptor E2): listed by CellChatDB v2, OmniPath ligrecextra; ADGRE signalling; cell-cell contact; PMID 31462748
2. ADGRE5 (Adhesion G protein-coupled receptor E5): listed by CellChatDB v2; ADGRE signalling; cell-cell contact; PMID 31462748